Possible Homo sapiens genes, matched automatically to the figure's text: SNCG, ERBB2, HNP1

Caption: The mechanism of reversing drug resistance by promoting apoptosis of cancer cells. (A) Smac peptides are apoptosis peptides, the most widely studied is the Smac N-terminal tetrapeptide (AVPI), which has a strong binding force with the chain IAP, and the AVPI peptide and p53 DNA are co-delivered to induce apoptosis. (B) The synthesized amphiphilic β-peptide polymer is an ACP, which is composed of cationic and anionic residues. It can bind to the negative charge on the surface of cancer cells through electrostatic interaction, and then the hydrophobic part interacts with the phospholipid bilayer to destroy the cell membrane. (C) Mature human neutrophil peptide-1 first mediates the collapse of mitochondrial transmembrane potential in cells, decoupling the respiratory chain from oxidative phosphorylation, damaging the energy source of tumor cells, and leading to apoptosis of cancer cells. (D) The peptide aptamer All-7 can specifically bind to the ErbB2 receptor, interfere with the activation of the AKT pathway so it cannot regulate the nuclear transcription factor κB and FOXO-1 through the phosphorylation of AKT, and restore the sensitivity of tumor cells to paclitaxel. (E) As an inhibitor of the mechanism of action of SNCG protein, ANK peptide can bind to Synuclein-γ (SNCG) protein, prevent the interaction between SNCG protein and BubR1 mitotic checkpoint kinase, and the role of the mitotic checkpoint will return to normal.
Paper: The role of peptides in reversing chemoresistance of breast cancer: current facts and future prospects. Yongxiu Huang, et al. Front Pharmacol. 2023;14:1188477. PMC10239817, F1
Pathway figure: Peptides in reversing chemoresistance of breast cancer: current facts and future prospects
